ridaifen-B
Cricetulus griseus, Comparative Toxicogenomics Database, MeSH C528171

Effects on cell and tissue processes:
- ridaifen-B promotes the reaction [Colforsin results in increased cAMP biosynthetic process], in CHO Cells (PMID 29906493)
- ridaifen-B promotes the reaction [Colforsin results in increased positive regulation of adenylate cyclase activity], in CHO Cells (PMID 29906493)
